10-methyl-3-(6-methylpyridin-3-yl)-9,10,11,12-tetrahydro-8H-(1,4)diazepino(5',6'-4,5)thieno(3,2-f)quinolin-8-one
Homo sapiens, Comparative Toxicogenomics Database, MeSH C549914

10-methyl-3-(6-methylpyridin-3-yl)-9,10,11,12-tetrahydro-8H-(1,4)diazepino(5',6'-4,5)thieno(3,2-f)quinolin-8-one results in decreased activity of protein:
- MAPK14 (PMID 28629242)

Interactions in context:
- 10-methyl-3-(6-methylpyridin-3-yl)-9,10,11,12-tetrahydro-8H-(1,4)diazepino(5',6'-4,5)thieno(3,2-f)quinolin-8-one inhibits the reaction [Lipopolysaccharides results in increased expression of CXCL8 protein] (PMID 28629242)
- 10-methyl-3-(6-methylpyridin-3-yl)-9,10,11,12-tetrahydro-8H-(1,4)diazepino(5',6'-4,5)thieno(3,2-f)quinolin-8-one inhibits the reaction [Lipopolysaccharides results in increased expression of IL1B protein] (PMID 28629242)
- 10-methyl-3-(6-methylpyridin-3-yl)-9,10,11,12-tetrahydro-8H-(1,4)diazepino(5',6'-4,5)thieno(3,2-f)quinolin-8-one inhibits the reaction [Lipopolysaccharides results in increased expression of TNF protein] (PMID 28629242)
